Pathway figure: Responsive Drosophila intestinal stem cell lineage
Paper: Drosophila Stem Cell Niches: a decade of discovery suggests a unified view of stem cell regulation. Vicki P. Losick, et al. Dev Cell. ;21(1):159-171. PMC6894370, F3
Possible Drosophila melanogaster genes, matched automatically to the figure's text: ec, eb, ee, wts, yki, spi, Krn, vn, Egfr, ras, Low

Caption: (A) Diagram showing the Drosophila intestinal stem cell (ISC) in its location on the basement membrane, near a recent daughter enteroblast (EB), several mature enterocytes (EC, blue) and a rare enteroendocrine cells (ee, green). (B) The level of the Notch ligand Delta in the ISC acts with the Jak/Stat pathway to specifiy EC v ee fates. (C) Stress, infection, and/or damage to the intestinal epithelium trigger signaling through, Hpo/Wts, Jnk, Jak/Stat, and gfr/Ras/Mapk to modulate the ISC based proliferative response.
